EC 4.2.3.9: aristolochene synthase (BRENDA) (part 1 of 2)
Reaction: (2E,6E)-farnesyl diphosphate = aristolochene + diphosphate
Class: Lyases > Carbon-oxygen lyases > Acting on phosphates
Synonyms: 5-epi-aristolochene synthase, Ari1, aristolochene synthase, AS, cyclase, farnesyl pyrophosphate, EC 2.5.1.40, EC 4.1.99.7, farnesylpyrophosphate cyclase, FPP-carbocyclase, sesquiterpene cyclase, synthase, aristolochene, TEAS
KEGG pathways: Biosynthesis of secondary metabolites; Sesquiterpenoid and triterpenoid biosynthesis
MetaCyc pathways: capsidiol biosynthesis; costunolide biosynthesis; delta-guaiene biosynthesis; germacrene biosynthesis
BRENDA pathways: sesquiterpene lactone biosynthesis

Protein in Penicillium roqueforti: studied in [Hohn 1989, Proctor 1993, Caruthers 2000, Calvert 2002a, Calvert 2002b, Cane 2000, Forcat 2004, Miller 2007a, Forcat 2006, Miller 2008, Faraldos 2010b, Miller 2009, Faraldos 2011a, Faraldos 2016]; prx2 (Q03471) [Deligeorgopoulou 2003, Felicetti 2004, Miller 2007b, Faraldos 2011b, Faraldos 2011c, Faraldos 2012]; prx2 (Q03471) (the crystal structure of aristolochene synthase, PDB code 1DGP, is used for an enzyme-substrate model constructed using CHARMM and insight II) [Allemann 2007]
Natural substrates and products in Penicillium roqueforti: trans,trans-farnesyl diphosphate -> aristolochene + diphosphate (the enzyme appeears to be transcriptionally regulated) [Proctor 1993]; 2-trans,6-trans-farnesyl diphosphate -> aristolochene + diphosphate [Miller 2007a, Allemann 2007, Forcat 2006, Miller 2007b]; farnesyl diphosphate -> (+)-aristolochene + diphosphate (biogenetic precursor of more than 300 different sesquiterpene hydrocarbon scaffolds in plants, bacteria and fungi) [Miller 2008]; reaction is a a cyclisation cascade that leads to the generation of two 6-membered rings, three chiral centres, and two double bonds with high regio- and stereospecificity. Concurrent to diphosphate expulsion enzyme facilitates attack of C1 in farnesyl diphosphate by the C10, C11-double bond to produce germacryl cation. Proton loss from C12 leads to the production of (S)-germacrene A which is then postulated to undergo reprotonation of the C6, C7-double bond and a further cyclisation to form the bicyclic eudesmane cation. Successive 1,2-hydride shift and methyl migration followed by loss of H on C8 completes the generation of (+)-aristolochene [Miller 2008]
Substrates and products in Penicillium roqueforti: trans,trans-farnesyl diphosphate -> aristolochene + diphosphate [Hohn 1989, Proctor 1993, Calvert 2002a, Cane 2000]; trans,trans-farnesyl diphosphate -> aristolochene + diphosphate (metal-triggered carbocation formation initiates the cyclization cascade, which procedes through multiple complex intermediates to yield one exclusive structural stereochemical isomer of aristolochene) [Caruthers 2000]; trans,trans-farnesyl diphosphate -> aristolochene + diphosphate (product: 7.5% of the total amount of products are released from wild-type aristolochene synthase. The mutant enzyme Y92F releases significant amounts of germacrene A and also produces various amounts of a further five hydrocarbons of molecular weight 204, valencene, beta-(E)-farnesene, alpha-selinene, beta-selinene and selina-4,11-diene) [Calvert 2002b]; (2E,6E)-farnesyl diphosphate -> (+)-5-epi-aristolochene + diphosphate (product: the steric bulk of residue 92 is central in binding of farnesyl diphosphate to the active site of aristolochene synthase in a quasi-cyclic conformation, thereby facilitating attack of C1 by the C10-C11 double bond to produce the cis-fused decalin S-germacrene A. Reduction of the size of the side chain of residue 92 leads to the production of the alicyclic sesquiterpenes (E)-beta- and (E,E)-alpha-farnesene. The relative amounts of linear products formed depend linearly on the size of the residues at position 92) [Deligeorgopoulou 2003]; trans,trans-farnesyl diphosphate -> aristolochene + diphosphate (the steric bulk of residue 92 is central in binding of farnesyl diphosphate to the active site of the enzyme in a quasi-cyclic conformation, thereby facilitating attack of C1 by the C10-C11 double bond to produce the cis-fused decalin S-germacrene A. The cyclization of farnesyl diphosphate to germacrene A in aristolochene synthase proceeds in a stepwise fashion through farnesyl cation; product: the mutant Y92A produces almost 80% of the alicyclic sesquiterpenes (E)-beta-farnesene and (E,E)-alpha-farnesene. The mutant also produces small amounts of additional hydrocarbons with a molecular weight of 204: alpha-selinene, beta-selinene, selina-4,11-diene, (E,Z)-alpha-farnesene, and beta-bisabolene) [Deligeorgopoulou 2003]; trans,trans-farnesyl diphosphate -> aristolochene + diphosphate + germacrene (product: wild-type enzyme produces 92% aristolochene, 8% germacrene and a small amount of valencene) [Forcat 2004]; trans,trans-farnesyl diphosphate -> (+)-aristolochene + diphosphate (product: (+)-aristolochene + minor amounts of (S)-(-)-germacrene A and (-)-valencene in a 94:4:2 ratio) [Felicetti 2004]
Substrates and products in Penicillium roqueforti: 2-fluorofarnesyl-diphosphate -> 2-fluorogermacrene A [Miller 2007a]; farnesyl diphosphate -> (+)-aristolochene + diphosphate [Forcat 2006]; (2E,6E)-farnesyl diphosphate -> (+)-aristolochene + diphosphate (product: major product (92%)) [Faraldos 2010b]; (2E,6E)-farnesyl diphosphate -> (+)-aristolochene + diphosphate [Miller 2009]; 14-fluoro (2E,6Z)-farnesyl diphosphate -> 14-fluorogermacrene A + diphosphate [Miller 2009]; 6-fluoro-(2E,6Z)-farnesyl diphosphate -> 6-fluorogermacrene A + diphosphate (product: one of 3 major products) [Miller 2009]; (2E,6E)-farnesyl diphosphate -> aristolochene + diphosphate (reaction proceeds via germacrene A and eudesmane cation. The amount of germacrene A generated by mutant enzymes serves as a measure of the stabilization of eudesmane cation; product: wild-type, about 8% of germacrene A as by-product. His-tagged wild-type, about 4% of germacrene A) [Faraldos 2011a]; (2E,6E)-farnesyl diphosphate -> aristolochene + diphosphate (product: products are 91.5% aristolochene, 7.5% germacrene A, 1% valencene) [Faraldos 2011b]; (2E,6E)-farnesyl diphosphate -> (+)-5-epi-aristolochene + diphosphate [Faraldos 2012]; 7-methylene farnesyl diphosphate -> (+)-aristolochene + diphosphate [Faraldos 2016]
Metals and ions in Penicillium roqueforti: Mg2+ (required, maximal activity at 3 mM) [Hohn 1989]; Mn2+ (0.01 mM, can partially replace Mg2+, inhibition above) [Hohn 1989]; Mg2+ [Cane 2000, Miller 2007a, Allemann 2007, Forcat 2006, Miller 2007b, Miller 2008, Faraldos 2010b]; Mn2+ [Cane 2000]
Inhibitors (-) in Penicillium roqueforti: Mn2+ (above 0.01 mM, activation below) [Hohn 1989]; no effect: phosphate up to concentrations of 5.0 mM [Hohn 1989]; Mn2+ [Cane 2000]; 3-phenylfarnesyl diphosphate [Miller 2007b]; E-11-phenylfarnesyl diphosphate [Miller 2007b]; Z-11-phenylfarnesyl diphosphate [Miller 2007b]; 12,13-difluoro-farnesyl diphosphate [Faraldos 2010b]; 4-aza-eudesm-11-ene (transition state analogue, competitive) [Faraldos 2010b]; (4aS,7S)-1,4a-dimethyl-7-(prop-1-en-2-yl)-2,3,4,4a,5,6,7,8-octahydroquinolinium iodide (inhibitor mimics transition state associated with the cyclization of (-)-germacrene A to eudesmane cation, competitive) [Faraldos 2011c]; (4aS,7S)-4a-methyl-7-(prop-1-en-2-yl)-2,3,4,4a,5,6,7,8-octahydroquinolinium chloride (inhibitor mimics transition state associated with the cyclization of (-)-germacrene A to eudesmane cation, competitive) [Faraldos 2011c]
Ki in Penicillium roqueforti: 0.0008 mM for E-11-phenylfarnesyl diphosphate [Miller 2007b]; 0.0012 mM for Z-11-phenylfarnesyl diphosphate [Miller 2007b]; 0.0012 mM for 3-phenylfarnesyl diphosphate [Miller 2007b]; 0.00024 mM for 4-aza-eudesm-11-ene, ammonium salt (in the presence of 0.25 mM diphosphate) [Faraldos 2010b]; 0.00035 mM for 4-aza-eudesm-11-ene, ammonium salt [Faraldos 2010b]; 0.0284 mM for (4aS,7S)-4a-methyl-7-(prop-1-en-2-yl)-2,3,4,4a,5,6,7,8-octahydroquinolinium chloride (pH not specified in the publication, temperature not specified in the publication) [Faraldos 2011c]; 0.219 mM for (4aS,7S)-1,4a-dimethyl-7-(prop-1-en-2-yl)-2,3,4,4a,5,6,7,8-octahydroquinolinium iodide (pH not specified in the publication, temperature not specified in the publication) [Faraldos 2011c]
KM in Penicillium roqueforti: 0.00055 mM for trans,trans-farnesyl diphosphate (pH 7.5) [Hohn 1989]; 0.0023 mM for trans,trans-farnesyl diphosphate (pH 7.5, 30°C, recombinant wild-type enzyme) [Calvert 2002b]; 0.1887 mM for trans,trans-farnesyl diphosphate (pH 7.5, 30°C, mutant enzyme Y92F) [Calvert 2002b]; 0.0023 mM for (2E,6E)-farnesyl diphosphate (wild-type, pH 7.5, temperature not specified in the publication) [Deligeorgopoulou 2003]; 0.0502 mM for (2E,6E)-farnesyl diphosphate (mutant Y92C, pH 7.5, temperature not specified in the publication) [Deligeorgopoulou 2003]; 0.05027 mM for trans,trans-farnesyl diphosphate (pH 7.5, mutant enzyme Y92C) [Deligeorgopoulou 2003]; 0.0834 mM for trans,trans-farnesyl diphosphate (pH 7.5, mutant enzyme Y92A) [Deligeorgopoulou 2003]; 0.0834 mM for (2E,6E)-farnesyl diphosphate (mutant Y92A, pH 7.5, temperature not specified in the publication) [Deligeorgopoulou 2003]; 0.00052 mM for trans,trans-farnesyl diphosphate (pH 8.0, 30°C, recombinant enzyme) [Cane 2000]; 0.0051 mM for trans,trans-farnesyl diphosphate (wild-type enzyme, mutant enzyme F178Y) [Forcat 2004]; 0.0112 mM for trans,trans-farnesyl diphosphate (wild-type enzyme, mutant enzyme F178V) [Forcat 2004]; 0.000012 mM for trans,trans-farnesyl diphosphate (pH 8.0, 30°C, mutant enzyme Y92F) [Felicetti 2004]; 0.00015 mM for trans,trans-farnesyl diphosphate (pH 8.0, 30°C, mutant enzyme E119Q) [Felicetti 2004]; 0.00032 mM for trans,trans-farnesyl diphosphate (pH 8.0, 30°C, mutant enzyme E119D) [Felicetti 2004]; 0.0006 mM for trans,trans-farnesyl diphosphate (pH 8.0, 30°C, wild-type enzyme) [Felicetti 2004]; 0.0011 mM for trans,trans-farnesyl diphosphate (pH 8.0, 30°C, mutant enzyme D116E) [Felicetti 2004]; 0.0015 mM for trans,trans-farnesyl diphosphate (pH 8.0, 30°C, mutant enzyme D116N) [Felicetti 2004]; 0.0027 mM for trans,trans-farnesyl diphosphate (pH 8.0, 30°C, mutant enzyme D115E) [Felicetti 2004]; 0.0033 mM for trans,trans-farnesyl diphosphate (pH 8.0, 30°C, mutant enzyme N244D) [Felicetti 2004]; 0.0034 mM for trans,trans-farnesyl diphosphate (pH 8.0, 30°C, mutant enzyme E252D) [Felicetti 2004]; 0.0055 mM for trans,trans-farnesyl diphosphate (pH 8.0, 30°C, mutant enzyme S248A) [Felicetti 2004]; 0.0101 mM for trans,trans-farnesyl diphosphate (pH 8.0, 30°C, mutant enzyme E252Q) [Felicetti 2004]; 0.0009 mM for farnesyl diphosphate (mutant F178I) [Forcat 2006]; 0.002 mM for farnesyl diphosphate (mutant F178V) [Forcat 2006]; 0.0047 mM for farnesyl diphosphate (mutant F178W) [Forcat 2006]
KM in Penicillium roqueforti: 0.0059 mM for farnesyl diphosphate (mutant F178C) [Forcat 2006]; 0.0087 mM for farnesyl diphosphate (wild-type) [Forcat 2006]; 0.0099 mM for farnesyl diphosphate (mutant F178Y) [Forcat 2006]; 0.0197 mM for farnesyl diphosphate (mutant F112A) [Forcat 2006]; 0.0463 mM for farnesyl diphosphate (mutant F112A-178A) [Forcat 2006]; 0.0008 mM for farnesyl diphosphate (assay under normal conditions and in D2O, 20 mM Tris, 5 mM MgCl2, 5 mM 2-mercaptoethanol and 15% glycerol) [Miller 2008]; 0.00053 mM for (2E,6E)-farnesyl diphosphate [Faraldos 2010b]; 0.00013 mM for (2E,6E)-farnesyl diphosphate (mutant W334H, pH not specified in the publication, temperature not specified in the publication) [Faraldos 2011a]; 0.00028 mM for (2E,6E)-farnesyl diphosphate (mutant W334F, pH not specified in the publication, temperature not specified in the publication) [Faraldos 2011a]; 0.00053 mM for (2E,6E)-farnesyl diphosphate (wild-type, pH not specified in the publication, temperature not specified in the publication) [Faraldos 2011a, Faraldos 2011b, Faraldos 2012]; 0.00075 mM for (2E,6E)-farnesyl diphosphate (mutant W334L, pH not specified in the publication, temperature not specified in the publication) [Faraldos 2011a]; 0.001 mM for (2E,6E)-farnesyl diphosphate (mutant W334Y, pH not specified in the publication, temperature not specified in the publication) [Faraldos 2011a]; 0.00064 mM for (2E,6E)-farnesyl diphosphate (mutant V88A, pH not specified in the publication, temperature not specified in the publication) [Faraldos 2011b]; 0.0007 mM for (2E,6E)-farnesyl diphosphate (mutant V88F, pH not specified in the publication, temperature not specified in the publication) [Faraldos 2011b]; 0.00175 mM for (2E,6E)-farnesyl diphosphate (mutant T89A, pH not specified in the publication, temperature not specified in the publication) [Faraldos 2011b]; 0.005 mM for (2E,6E)-farnesyl diphosphate (mutant T89F, pH not specified in the publication, temperature not specified in the publication) [Faraldos 2011b]; 0.7 mM for (2E,6E)-farnesyl diphosphate (mutant L108A, pH not specified in the publication, temperature not specified in the publication) [Faraldos 2011b]; 0.99 mM for (2E,6E)-farnesyl diphosphate (mutant L108S, pH not specified in the publication, temperature not specified in the publication) [Faraldos 2011b]; 1.76 mM for (2E,6E)-farnesyl diphosphate (mutant L108F, pH not specified in the publication, temperature not specified in the publication) [Faraldos 2011b]
KM in Penicillium roqueforti: 2.03 mM for (2E,6E)-farnesyl diphosphate (mutant L108V, pH not specified in the publication, temperature not specified in the publication) [Faraldos 2011b]; 0.00014 mM for (2E,6E)-farnesyl diphosphate (mutant K251R, pH not specified in the publication, temperature not specified in the publication) [Faraldos 2012]; 0.00018 mM for (2E,6E)-farnesyl diphosphate (mutant Y341F, pH not specified in the publication, temperature not specified in the publication) [Faraldos 2012]; 0.00024 mM for (2E,6E)-farnesyl diphosphate (mutant K251Q, pH not specified in the publication, temperature not specified in the publication) [Faraldos 2012]; 0.00074 mM for (2E,6E)-farnesyl diphosphate (mutant D203L, pH not specified in the publication, temperature not specified in the publication) [Faraldos 2012]; 0.00104 mM for (2E,6E)-farnesyl diphosphate (mutant R200K, pH not specified in the publication, temperature not specified in the publication) [Faraldos 2012]; 0.00159 mM for (2E,6E)-farnesyl diphosphate (mutant R340K, pH not specified in the publication, temperature not specified in the publication) [Faraldos 2012]
kcat in Penicillium roqueforti: 0.0023 s-1 for trans,trans-farnesyl diphosphate (pH 7.5, 30°C, mutant enzyme Y92F) [Calvert 2002b]; 0.03 s-1 for trans,trans-farnesyl diphosphate (pH 7.5, 30°C, recombinant wild-type enzyme) [Calvert 2002b]; 0.00049 s-1 for (2E,6E)-farnesyl diphosphate (mutant Y92C, pH 7.5, temperature not specified in the publication) [Deligeorgopoulou 2003]; 0.000491 s-1 for trans,trans-farnesyl diphosphate (pH 7.5, mutant enzyme Y92C) [Deligeorgopoulou 2003]; 0.00137 s-1 for trans,trans-farnesyl diphosphate (pH 7.5, mutant enzyme Y92A) [Deligeorgopoulou 2003]; 0.0014 s-1 for (2E,6E)-farnesyl diphosphate (mutant Y92A, pH 7.5, temperature not specified in the publication) [Deligeorgopoulou 2003]; 0.03 s-1 for (2E,6E)-farnesyl diphosphate (wild-type, pH 7.5, temperature not specified in the publication) [Deligeorgopoulou 2003]; 0.043 s-1 for trans,trans-farnesyl diphosphate (pH 8.0, 30°C, recombinant enzyme) [Cane 2000]; 0.000021 s-1 for trans,trans-farnesyl diphosphate (wild-type enzyme, mutant enzyme F178V) [Forcat 2004]; 0.001 s-1 for trans,trans-farnesyl diphosphate (wild-type enzyme, mutant enzyme F178Y) [Forcat 2004]; 0.00012 s-1 for trans,trans-farnesyl diphosphate (pH 8.0, 30°C, mutant enzyme N244D) [Felicetti 2004]; 0.00022 s-1 for trans,trans-farnesyl diphosphate (pH 8.0, 30°C, mutant enzyme E252Q) [Felicetti 2004]; 0.0004 s-1 for trans,trans-farnesyl diphosphate (pH 8.0, 30°C, mutant enzyme Y92F) [Felicetti 2004]; 0.0013 s-1 for trans,trans-farnesyl diphosphate (pH 8.0, 30°C, mutant enzyme D116E) [Felicetti 2004]; 0.0013 s-1 for trans,trans-farnesyl diphosphate (pH 8.0, 30°C, mutant enzyme S248A) [Felicetti 2004]; 0.0022 s-1 for trans,trans-farnesyl diphosphate (pH 8.0, 30°C, mutant enzyme D116N) [Felicetti 2004]; 0.0022 s-1 for trans,trans-farnesyl diphosphate (pH 8.0, 30°C, mutant enzyme E252D) [Felicetti 2004]; 0.0048 s-1 for trans,trans-farnesyl diphosphate (pH 8.0, 30°C, mutant enzyme E119Q) [Felicetti 2004]; 0.0097 s-1 for trans,trans-farnesyl diphosphate (pH 8.0, 30°C, mutant enzyme E119D) [Felicetti 2004]; 0.0162 s-1 for trans,trans-farnesyl diphosphate (pH 8.0, 30°C, mutant enzyme D115E) [Felicetti 2004]; 0.043 s-1 for trans,trans-farnesyl diphosphate (pH 8.0, 30°C, wild-type enzyme) [Felicetti 2004]; 0.0014 s-1 for farnesyl diphosphate (mutant F112A-178A) [Forcat 2006]; 0.0023 s-1 for farnesyl diphosphate (mutant F112A) [Forcat 2006]; 0.0041 s-1 for farnesyl diphosphate (mutant F178I) [Forcat 2006]; 0.0063 s-1 for farnesyl diphosphate (mutant F178V) [Forcat 2006]
kcat in Penicillium roqueforti: 0.0099 s-1 for farnesyl diphosphate (mutant F178C) [Forcat 2006]; 0.052 s-1 for farnesyl diphosphate (mutant F178Y) [Forcat 2006]; 0.079 s-1 for farnesyl diphosphate (mutant F178W) [Forcat 2006]; 0.55 s-1 for farnesyl diphosphate (wild-type) [Forcat 2006]; 1.4 s-1 for farnesyl diphosphate (mutant F112A-178A) [Forcat 2006]; 2.3 s-1 for farnesyl diphosphate (mutant F112A) [Forcat 2006]; 4.1 s-1 for farnesyl diphosphate (mutant F178I) [Forcat 2006]; 6.3 s-1 for farnesyl diphosphate (mutant F178V) [Forcat 2006]; 9.9 s-1 for farnesyl diphosphate (mutant F178C) [Forcat 2006]; 52 s-1 for farnesyl diphosphate (mutant F178Y) [Forcat 2006]; 79 s-1 for farnesyl diphosphate (mutant F178W) [Forcat 2006]; 550 s-1 for farnesyl diphosphate (wild-type) [Forcat 2006]; 0.02 s-1 for farnesyl diphosphate (assay under normal conditions and in D2O, 20 mM Tris, 5 mM MgCl2, 5 mM 2-mercaptoethanol and 15% glycerol) [Miller 2008]; 0.084 s-1 for (2E,6E)-farnesyl diphosphate [Faraldos 2010b]; 0.0003 s-1 for (2E,6E)-farnesyl diphosphate (mutant W334H, pH not specified in the publication, temperature not specified in the publication) [Faraldos 2011a]; 0.0027 s-1 for (2E,6E)-farnesyl diphosphate (mutant W334L, pH not specified in the publication, temperature not specified in the publication) [Faraldos 2011a]; 0.006 s-1 for (2E,6E)-farnesyl diphosphate (mutant W334F, pH not specified in the publication, temperature not specified in the publication) [Faraldos 2011a]; 0.007 s-1 for (2E,6E)-farnesyl diphosphate (mutant W334Y, pH not specified in the publication, temperature not specified in the publication) [Faraldos 2011a]; 0.084 s-1 for (2E,6E)-farnesyl diphosphate (wild-type, pH not specified in the publication, temperature not specified in the publication) [Faraldos 2011a, Faraldos 2011b, Faraldos 2012]; 0.0008 s-1 for (2E,6E)-farnesyl diphosphate (mutant V88F, pH not specified in the publication, temperature not specified in the publication) [Faraldos 2011b]; 0.0009 s-1 for (2E,6E)-farnesyl diphosphate (mutant L108A, pH not specified in the publication, temperature not specified in the publication) [Faraldos 2011b]; 0.0011 s-1 for (2E,6E)-farnesyl diphosphate (mutant T89F, pH not specified in the publication, temperature not specified in the publication) [Faraldos 2011b]; 0.0025 s-1 for (2E,6E)-farnesyl diphosphate (mutant V88A, pH not specified in the publication, temperature not specified in the publication) [Faraldos 2011b]; 0.0036 s-1 for (2E,6E)-farnesyl diphosphate (mutant L108F, pH not specified in the publication, temperature not specified in the publication) [Faraldos 2011b]
kcat in Penicillium roqueforti: 0.0057 s-1 for (2E,6E)-farnesyl diphosphate (mutant L108V, pH not specified in the publication, temperature not specified in the publication) [Faraldos 2011b]; 0.0066 s-1 for (2E,6E)-farnesyl diphosphate (mutant T89A, pH not specified in the publication, temperature not specified in the publication) [Faraldos 2011b]; 0.0095 s-1 for (2E,6E)-farnesyl diphosphate (mutant L108S, pH not specified in the publication, temperature not specified in the publication) [Faraldos 2011b]; 0.0006 s-1 for (2E,6E)-farnesyl diphosphate (mutant R200K, pH not specified in the publication, temperature not specified in the publication) [Faraldos 2012]; 0.00075 s-1 for (2E,6E)-farnesyl diphosphate (mutant D203L, pH not specified in the publication, temperature not specified in the publication) [Faraldos 2012]; 0.0008 s-1 for (2E,6E)-farnesyl diphosphate (mutant R340K, pH not specified in the publication, temperature not specified in the publication) [Faraldos 2012]; 0.002 s-1 for (2E,6E)-farnesyl diphosphate (mutant K251Q, pH not specified in the publication, temperature not specified in the publication) [Faraldos 2012]; 0.0025 s-1 for (2E,6E)-farnesyl diphosphate (mutant Y341F, pH not specified in the publication, temperature not specified in the publication) [Faraldos 2012]; 0.0037 s-1 for (2E,6E)-farnesyl diphosphate (mutant K251R, pH not specified in the publication, temperature not specified in the publication) [Faraldos 2012]
kcat/KM in Penicillium roqueforti: 0.01 mM-1 s-1 for (2E,6E)-farnesyl diphosphate (mutant Y92C, pH 7.5, temperature not specified in the publication) [Deligeorgopoulou 2003]; 0.016 mM-1 s-1 for (2E,6E)-farnesyl diphosphate (mutant Y92A, pH 7.5, temperature not specified in the publication) [Deligeorgopoulou 2003]; 13.04 mM-1 s-1 for (2E,6E)-farnesyl diphosphate (wild-type, pH 7.5, temperature not specified in the publication) [Deligeorgopoulou 2003]; 118 mM-1 s-1 for (2E,6E)-farnesyl diphosphate [Faraldos 2010b]; 2.56 mM-1 s-1 for (2E,6E)-farnesyl diphosphate (mutant W334H, pH not specified in the publication, temperature not specified in the publication) [Faraldos 2011a]; 3.56 mM-1 s-1 for (2E,6E)-farnesyl diphosphate (mutant W334L, pH not specified in the publication, temperature not specified in the publication) [Faraldos 2011a]; 6.95 mM-1 s-1 for (2E,6E)-farnesyl diphosphate (mutant W334Y, pH not specified in the publication, temperature not specified in the publication) [Faraldos 2011a]; 22.6 mM-1 s-1 for (2E,6E)-farnesyl diphosphate (mutant W334F, pH not specified in the publication, temperature not specified in the publication) [Faraldos 2011a]; 158.5 mM-1 s-1 for (2E,6E)-farnesyl diphosphate (wild-type, pH not specified in the publication, temperature not specified in the publication) [Faraldos 2011a, Faraldos 2012]; 0.0011 mM-1 s-1 for (2E,6E)-farnesyl diphosphate (mutant V88F, pH not specified in the publication, temperature not specified in the publication) [Faraldos 2011b]; 0.0013 mM-1 s-1 for (2E,6E)-farnesyl diphosphate (mutant L108A, pH not specified in the publication, temperature not specified in the publication) [Faraldos 2011b]; 0.0021 mM-1 s-1 for (2E,6E)-farnesyl diphosphate (mutant L108F, pH not specified in the publication, temperature not specified in the publication) [Faraldos 2011b]; 0.0022 mM-1 s-1 for (2E,6E)-farnesyl diphosphate (mutant T89F, pH not specified in the publication, temperature not specified in the publication) [Faraldos 2011b]; 0.0028 mM-1 s-1 for (2E,6E)-farnesyl diphosphate (mutant L108V, pH not specified in the publication, temperature not specified in the publication) [Faraldos 2011b]; 0.0038 mM-1 s-1 for (2E,6E)-farnesyl diphosphate (mutant T89A, pH not specified in the publication, temperature not specified in the publication) [Faraldos 2011b]; 0.0039 mM-1 s-1 for (2E,6E)-farnesyl diphosphate (mutant V88A, pH not specified in the publication, temperature not specified in the publication) [Faraldos 2011b]; 0.0096 mM-1 s-1 for (2E,6E)-farnesyl diphosphate (mutant L108S, pH not specified in the publication, temperature not specified in the publication) [Faraldos 2011b]
kcat/KM in Penicillium roqueforti: 0.158 mM-1 s-1 for (2E,6E)-farnesyl diphosphate (wild-type, pH not specified in the publication, temperature not specified in the publication) [Faraldos 2011b]; 0.51 mM-1 s-1 for (2E,6E)-farnesyl diphosphate (mutant R340K, pH not specified in the publication, temperature not specified in the publication) [Faraldos 2012]; 0.62 mM-1 s-1 for (2E,6E)-farnesyl diphosphate (mutant R200K, pH not specified in the publication, temperature not specified in the publication) [Faraldos 2012]; 1.01 mM-1 s-1 for (2E,6E)-farnesyl diphosphate (mutant D203L, pH not specified in the publication, temperature not specified in the publication) [Faraldos 2012]; 8.5 mM-1 s-1 for (2E,6E)-farnesyl diphosphate (mutant K251Q, pH not specified in the publication, temperature not specified in the publication) [Faraldos 2012]; 14 mM-1 s-1 for (2E,6E)-farnesyl diphosphate (mutant Y341F, pH not specified in the publication, temperature not specified in the publication) [Faraldos 2012]; 26.4 mM-1 s-1 for (2E,6E)-farnesyl diphosphate (mutant K251R, pH not specified in the publication, temperature not specified in the publication) [Faraldos 2012]
Specific activity in Penicillium roqueforti: 0.07 µmol/min/mg [Hohn 1989]
Source tissue in Penicillium roqueforti: stationary phase culture [Proctor 1993]
Variants in Penicillium roqueforti: Y92V (the mutant produces the alicyclic beta-(E)-farnesene as the major product) [Calvert 2002a]; Y92F (the mutant enzyme is approximately 0.1% as active as the nonmutated recombinant enzyme, the mutant releases significant amounts of germacrene A and also produces various amounts of a further five hydrocarbons of molecular weight 204, valencene, beta-(E)-farnesene, alpha-selinene, beta-selinene and selina-4,11-diene. The CD spectrum of the mutant enzyme is very similar to that of the wild-type enzyme) [Calvert 2002b]; Y92A (turnover number is approximately 2 orders of magnitude lower than the value observed for the wild-type enzyme,the mutant enzyme produces almost 80% of the alicyclic sesquiterpenes (E)-beta-farnesene and (E,E)-alpha-farnesene. The mutant also produces small amounts of additional hydrocarbons with a molecular weight of 204: alpha-selinene, beta-selinene, selina-4,11-diene, (E,Z)-alpha-farnesene, and beta-bisabolene. Km-value for trans, trans-farnesyl diphosphate is 0.0834 mM compared to 0.0023 mM for the wild-type enzyme) [Deligeorgopoulou 2003]; Y92A (reduction of the size of the side chain of residue 92 leads to the production of the alicyclic sesquiterpenes (E)-beta- and (E,E)-alpha-farnesene. The relative amounts of linear products formed depend linearly on the size of the residues at position 92. ASY92A produces almost 80% of alicyclic sesquiterpenes and no aristolochene) [Deligeorgopoulou 2003]; Y92C (turnover number is approximately 2 orders of magnitude lower than the value observed for the wild-type enzyme. Km-value for trans, trans-farnesyl diphosphate is 0.05027 mM compared to 0.0023 mM for the wild-type enzyme) [Deligeorgopoulou 2003]; Y92C (reduction of the size of the side chain of residue 92 leads to the production of the alicyclic sesquiterpenes (E)-beta- and (E,E)-alpha-farnesene. Mutant ASY92C still produces about 6.8% of aristolochene) [Deligeorgopoulou 2003]; Y92F (reduction of the size of the side chain of residue 92 leads to the production of the alicyclic sesquiterpenes (E)-beta- and (E,E)-alpha-farnesene) [Deligeorgopoulou 2003]; Y92V (reduction of the size of the side chain of residue 92 leads to the production of the alicyclic sesquiterpenes (E)-beta- and (E,E)-alpha-farnesene) [Deligeorgopoulou 2003]; F178V (wild-type enzyme produces 92% aristolochene, 8% germacrene and a small amount of valencene. Mutant enzyme produces 10.8% aristolochene, 54.1% germacrene, 5.2% valencene, 5.7% alpha-selinene, 9.1% beta-selinine, 9.2% (E)-beta-farnesene and 2.7% (E,E)-alpha-farnesene. kcat is 1429fold lower than wild-type value, Km-value is 4.9fold higher than wild-type value) [Forcat 2004]
Variants in Penicillium roqueforti: F178Y (wild-type enzyme produces 92% aristolochene, 8% germacrene and a small amount of valencene. Mutant enzyme produces 86.4% aristolochene, 10.7% germacrene, and 2.7% valencene. kcat is 30fold lower than wild-type value, Km-value is 2.2fold higher than wild-type value) [Forcat 2004]; D115E (kcat/KM is 12fold lower than wild-type value. Wild-type enzyme produces (+)-aristolochene, (-)-valencene and (S)-(-)-germacrene A in the ratio 93:2:4, the ratio of the mutant enzyme is 75:6:119) [Felicetti 2004]; D115N (inactive mutant enzyme) [Felicetti 2004]; D116E (kcat/KM is 60fold lower than wild-type value. Wild-type enzyme produces (+)-aristolochene, (-)-valencene and (S)-(-)-germacrene A in the ratio 93:2:4, the ratio of the mutant enzyme is 62:3:35) [Felicetti 2004]; D116N (kcat/KM is 48fold lower than wild-type value. Wild-type enzyme produces (+)-aristolochene, (-)-valencene and (S)-(-)-germacrene A in the ratio 93:2:4, the ratio of the mutant enzyme is 63:2:35) [Felicetti 2004]; E119D (kcat/KM is 2.4fold lower than wild-type value. Wild-type enzyme produces (+)-aristolochene, (-)-valencene and (S)-(-)-germacrene A in the ratio 93:2:4, the ratio of the mutant enzyme is 94:2:4) [Felicetti 2004]; E119Q (kcat/KM is 2.3fold lower than wild-type value. Wild-type enzyme produces (+)-aristolochene, (-)-valencene and (S)-(-)-germacrene A in the ratio 93:2:4, the ratio of the mutant enzyme is 84:2:14) [Felicetti 2004]; E252D (kcat/KM is 111fold lower than wild-type value. Wild-type enzyme produces (+)-aristolochene, (-)-valencene and (S)-(-)-germacrene A in the ratio 93:2:4, the ratio of the mutant enzyme is 19:0:81) [Felicetti 2004]; E252Q (mutant enzyme produces only (-)-germacrene A) [Felicetti 2004]; N244D (kcat/KM is 1978fold lower than wild-type value. Wild-type enzyme produces (+)-aristolochene, (-)-valencene and (S)-(-)-germacrene A in the ratio 93:2:4, the ratio of the mutant enzyme is 19:0:81) [Felicetti 2004]; N244L (inactive mutant enzyme) [Felicetti 2004]; S248A (kcat/KM is 300fold lower than wild-type value. Wild-type enzyme produces (+)-aristolochene, (-)-valencene and (S)-(-)-germacrene A in the ratio 93:2:4, the ratio of the mutant enzyme is 21:0:79) [Felicetti 2004]; S248A/E252D (inactive mutant enzyme) [Felicetti 2004]; Y92F (100fold reduction in kcat, 50fold decrease in KM, resulting in 2fold decrease in kcat/Km. The mutant enzyme produces (+)-aristolochene as 81% of the product, 7% (-)-valencene and 12% (S)-(-)-germacrene A) [Felicetti 2004]
Variants in Penicillium roqueforti: F112A (residue 112 contributes to the stabilisation of the transition state following farnesyl cation) [Forcat 2006]; F112A/F178A (mutant is constructed to confirm the proposed roles of both F178 and F112) [Forcat 2006]; F178C (mutant is constructed to distinguish between the importance of size and aromaticity residue 178) [Forcat 2006]; F178I (mutant is constructed to distinguish between the importance of size and aromaticity residue 178) [Forcat 2006]; F178V (mutation leads to the accumulation of the intermediate germacrene A, the production of selinenes and the linear alpha- and beta-farnesene) [Forcat 2006]; F178W (mutant is constructed to distinguish between the importance of size and aromaticity residue 178) [Forcat 2006]; F178Y (mutant is constructed to distinguish between the importance of size and aromaticity residue 178) [Forcat 2006]; F112A (expression of AS-F112A in Escherichia coli) [Miller 2008]; the replacement of Trp 334 with para-substituted phenylalanines of increasing electron-withdrawing properties leads to a progressive accumulation of germacrene A that shows a good correlation with the interaction energies of simple cations such as Na+ with substituted benzenes. Evidence for the stabilizing role played by Trp334 in aristolochene synthase catalysis for the energetically demanding transformation of germacrene A to eudesmane cation. Replacement of tryptophan by para-substituted phenylalanines with strong electron-withdrawing substituents has only minor effects on the KM values of the reaction but leads to approximately 30fold decreases of kcat relative to mutant W334F. Noncanonical substitutions lead to the following ratios of products: W334naphthyl 78% aristolochene, 22% germacrene A, W334-p-chlorophenylalanine or W334-p-fluorophenylalanine 57% aristolochene, 43% germacrene A, W334-p-trifluoromethylphenylalanine 31% aristolochene, 69% germacrene A, W334-p-nitrophenylalanine 23% aristolochene, 77% germacrene A [Faraldos 2011a]; W334F (ratio of products: 82% aristolochene, 18% germacrene A) [Faraldos 2011a]; W334H (ratio of products: 10% aristolochene, 90% germacrene A) [Faraldos 2011a]; W334L (ratio of products: 2% aristolochene, 98% germacrene A) [Faraldos 2011a]; W334Y (ratio of products: 62% aristolochene, 38% germacrene A) [Faraldos 2011a]; L108A (products are 6.8% aristolochene, 13.9% germacrene A, 26.9% (E)-beta-farnesene, 48.2%(E,E)-alpha-farnesene and 4.1% (E,Z)-alpha-farnesene) [Faraldos 2011b]

References:
[Hohn 1989] Hohn, T.M.; Plattner, R.D. Purification and characterization of the sesquiterpene cyclase aristolochene synthase from Penicillium roqueforti (1989), Arch. Biochem. Biophys., 272, 137-143.
[Proctor 1993] Proctor, R.H.; Hohn, T.M. Aristolochene synthase. Isolation, characterization, and bacterial expression of a sesquiterpenoid biosynthetic gene (Ari1) from Penicillium roqueforti (1993), J. Biol. Chem., 268, 4543-4548.
[Caruthers 2000] Caruthers, J.M.; Kang, I.; Rynkiewicz, M.J.; Cane, D.E.; Christianson, D.W. Crystal structure determination of aristolochene synthase from the blue cheese mold, Penicillium roqueforti (2000), J. Biol. Chem., 275, 25533-25539.
[Calvert 2002a] Calvert, M.J.; Taylor, S.E.; Allemann, R.K. Tyrosine 92 of aristolochene synthase directs cyclisation of farnesyl pyrophosphate (2002), Chem. Commun. (Camb.), 2002, 2384-2385.
[Calvert 2002b] Calvert, M.J.; Ashton, P.R.; Allemann, R.K. Germacrene A is a product of the aristolochene synthase-mediated conversion of farnesylpyrophosphate to aristolochene (2002), J. Am. Chem. Soc., 124, 11636-11641.
[Deligeorgopoulou 2003] Deligeorgopoulou, A.; Allemann, R.K. Evidence for differential folding of farnesyl pyrophosphate in the active site of aristolochene synthase: a single-point mutation converts aristolochene synthase into an (E)-b-farnesene synthase (2003), Biochemistry, 42, 7741-7747.
[Cane 2000] Cane, D.E.; Kang, I. Aristolochene synthase: purification, molecular cloning, high-level expression in Escherichia coli, and characterization of the Aspergillus terreus cyclase (2000), Arch. Biochem. Biophys., 376, 354-364.
[Forcat 2004] Forcat, S.; Allemann, R.K. Dual role for phenylalanine 178 during catalysis by aristolochene synthase (2004), Chem. Commun. (Camb.), 2004, 2094-2095.
[Felicetti 2004] Felicetti, B.; Cane, D.E. Aristolochene synthase: mechanistic analysis of active site residues by site-directed mutagenesis (2004), J. Am. Chem. Soc., 126, 7212-7221.
[Miller 2007a] Miller, D.J.; Yu, F.; Allemann, R.K. Aristolochene synthase-catalyzed cyclization of 2-fluorofarnesyl-diphosphate to 2-fluorogermacrene A (2007), ChemBioChem, 8, 1819-1825.
[Allemann 2007] Allemann, R.K.; Young, N.J.; Ma, S.; Truhlar, D.G.; Gao, J. Synthetic efficiency in enzyme mechanisms involving carbocations: aristolochene synthase (2007), J. Am. Chem. Soc., 129, 13008-13013.
[Forcat 2006] Forcat, S.; Allemann, R.K. Stabilisation of transition states prior to and following eudesmane cation in aristolochene synthase (2006), Org. Biomol. Chem., 4, 2563-2567.
[Miller 2007b] Miller, D.J.; Yu, F.; Young, N.J.; Allemann, R.K. Competitive inhibition of aristolochene synthase by phenyl-substituted farnesyl diphosphates: evidence of active site plasticity (2007), Org. Biomol. Chem., 5, 3287-3298.
[Miller 2008] Miller, D.J.; Gao, J.; Truhlar, D.G.; Young, N.J.; Gonzalez, V.; Allemann, R.K. Stereochemistry of eudesmane cation formation during catalysis by aristolochene synthase from Penicillium roqueforti (2008), Org. Biomol. Chem., 6, 2346-2354.
[Faraldos 2010b] Faraldos, J.A.; Kariuki, B.; Allemann, R.K. Intermediacy of eudesmane cation during catalysis by aristolochene synthase (2010), J. Org. Chem., 75, 1119-1125.
[Miller 2009] Miller, D.J.; Yu, F.; Knight, D.W.; Allemann, R.K. 6- and 14-Fluoro farnesyl diphosphate: mechanistic probes for the reaction catalysed by aristolochene synthase (2009), Org. Biomol. Chem., 7, 962-975.
[Faraldos 2011a] Faraldos, J.A.; Antonczak, A.K.; Gonzalez, V.; Fullerton, R.; Tippmann, E.M.; Allemann, R.K. Probing eudesmane cation-pi interactions in catalysis by aristolochene synthase with non-canonical amino acids (2011), J. Am. Chem. Soc., 133, 13906-13909.
[Faraldos 2011b] Faraldos, J.A.; Gonzalez, V.; Senske, M.; Allemann, R.K. Templating effects in aristolochene synthase catalysis: elimination versus cyclisation (2011), Org. Biomol. Chem., 9, 6920-6923.
[Faraldos 2011c] Faraldos, J.A.; Allemann, R.K. Inhibition of (+)-aristolochene synthase with iminium salts resembling eudesmane cation (2011), Org. Lett., 13, 1202-1205.
[Faraldos 2012] Faraldos, J.A.; Gonzalez, V.; Allemann, R.K. The role of aristolochene synthase in diphosphate activation (2012), Chem. Commun. (Camb. ), 48, 3230-3232.
[Faraldos 2016] Faraldos, J.A.; Grundy, D.J.; Cascon, O.; Leoni, S.; van der Kamp, M.W.; Allemann, R.K. Enzymatic synthesis of natural (+)-aristolochene from a non-natural substrate (2016), Chem. Commun. (Camb.), 52, 14027-14030 .